Possible Homo sapiens genes, matched automatically to the figure's text: PRKAB1, ITPR1, OGT, ULK1, PRKAA2, CAMK2B, PRKAG3, PRKAA1, CA2, PRKAB2, PRKAG1, PRKAG2

Caption: Pathway by which starvation induces a glucagon-mediated increase in liver autophagy. Starvation lowers blood glucose levels leading to release of glucagon from the pancreas. Glucagon binds to receptors on the hepatocyte to trigger calcium release into the cytosol from intracellular organelles such as the endoplasmic reticulum by activation of the calcium channel InsP3R1. The increase in intracellular Ca2+ activates CaMKII by phosphorylation, and this kinase in turn phosphorylates and activates OGT. OGT activation triggers ULK1 O-GlcNAcylation which promotes ULK1 association with AMPK and ULK1 phosphorylation. Activated ULK1 phosphorylates Beclin 1 to initiate phagophore formation and increase autophagy. Increased autophagy supplies substrates including amino acids, glucose and free fatty acids (FAA) to maintain cellular energy levels in the setting of starvation. This nutritional up regulation of autophagy by glucagon may also serve to increase the other beneficial effects of autophagy in the hepatocyte such as resistance to cell injury and death.
Paper: A Novel Mechanism of Starvation-Stimulated Hepatic Autophagy: Calcium-Induced O-GlcNAc-Dependent Signaling. Yang Shen, et al. Hepatology. 2019 Jan;69(1):446-448. PMC6325011, F1
Pathway figure: Pathway by which starvation induces a glucagon-mediated increase in liver autophagy
